Regulon: Aave_3430 regulon
Organism: Polaromonas naphthalenivorans CJ2
Source: RegPrecise 3
Regulator type: Transcription factor
Size: 2 genes in 2 operons
Method: comparative genomics reconstruction; positions are relative to the first gene's start codon
Regulator family: GntR/MocR
Regulator locus tag: Pnap_3431
Regulog: Aave_3430 - Comamonadaceae

Regulated operons:
Operon Pnap_3430
  Site: ACAGATACAGCCGA-(11)-ACCATAACAGATGC-(9)-ACGCCTGTTCCGGT-(11)-CGGGCTGTGGCTGT at -148 (score 20.9)
  Pnap_3430: hypothetical protein
Operon Aave_3430
  Site: ACAGCCACAGCCCG-(11)-ACCGGAACAGGCGT-(9)-GCATCTGTTATGGT-(11)-TCGGCTGTATCTGT at -118 (score 16.2)
  Aave_3430 (Pnap_3431): Transcriptional regulator, GntR family
